Candidate Homo sapiens genes, from OCR of the figure and alias matching: IL2, APC, IL2RA, IL2RB, CD28, IL21

Caption: Left: (simplified) TCR signalling pathway. The node denoted NFAT represents the joint activity of NFAT and AP1. Middle: generic cytokine module. IL_e represents the cytokine present in the environment; IL represents the autocrine production of the same cytokine; ILR1 and ILR2 represent two different receptor sub-chains; ILR represents the activated receptor, which in turn activates STAT. Right: IL2R regulation and its effect on cell proliferation. The bottom row gives the logical functions used for one of the components of each module. “” and “” stand for AND and OR logical operators, respectively.
Paper: Diversity and Plasticity of Th Cell Types Predicted from Regulatory Network Modelling. Aurélien Naldi, et al. PLoS Comput Biol. 2010 Sep;6(9):e1000912. PMC2932677, F1
Pathway figure: Diversity and Plasticity of Th Cell Types Predicted from Regulatory Network Modelling
